# Periodic genes peaking at 0 to 9% of the cell cycle

Organism: Schizosaccharomyces pombe
Source: Cyclebase 3.0 (Santos et al. 2015, PMID:25378319)

Peak time is given as a percentage of the cycle, counted from cell division.

Genes (68):
- adg1 (protein adg1): (rank 1, peak 5%)
- adg2 (protein adg2): (rank 34, peak 2%)
- adg3 (beta-glucosidase Adg3): (rank 9, peak 7%)
- agn1 (cell wall glucan endo-1,3-alpha-glucosidase Agn1): (rank 48, peak 1%)
- aim21 (protein Aim21): (rank 208, peak 0%)
- aly1 (arrestin-related trafficking adapter): (rank 142, peak 6%)
- bch1 (ChAPs family protein): (rank 123, peak 9%)
- bdf2 (bromodomain-containing protein): (rank 130, peak 8%)
- bgs4 (cell wall and secondary septum 1,6 branched 1,3-beta-glucan synthase catalytic subunit Bgs4): (rank 205, peak 4%)
- byr2 (MAP kinase kinase kinase Byr2): (rank 476, peak 2%)
- ccr4 (CCR4-Not complex subunit Ccr4): (rank 212, peak 6%)
- cdc22 (ribonucleoside reductase large subunit Cdc22): (rank 8, peak 0%)
- cdc4 (myosin II light chain cdc4): (rank 60, peak 2%)
- cdm1 (DNA polymerase delta subunit Cdm1): (rank 105, peak 2%)
- cfh4 (chitin synthase regulatory factor): (rank 6, peak 2%)
- cfr1 (CHS5-like protein Cfr1): (rank 156, peak 7%)
- cnp1 (centromere-specific histone H3 CENP-A): (rank 162, peak 4%)
- crr1 (glycosyl hydrolase family Crr1): (rank 149, peak 6%)
- cut2 (securin cut2): (rank 98, peak 1%)
- dnf2 (phospholipid-transporting ATPase): (rank 234, peak 2%)
- elo1 (fatty acid elongase Elo1): (rank 329, peak 8%)
- erj5 (DNAJ domain-containing protein Erj5): (rank 62, peak 9%)
- fic1 (contractile ring-membrane anchor Fic1): (rank 72, peak 2%)
- gal1 (galactokinase Gal1): (rank 81, peak 3%)
- gta2 (glutamyl-tRNA amidotransferase beta subunit Gta2): (rank 153, peak 5%)
- hpz1 (zf-PARP type zinc finger protein Hpz1, implicated in DNA repair): (rank 70, peak 5%)
- isp6 (vacuolar serine protease Isp6): (rank 456, peak 4%)
- klp8 (kinesin-like protein Klp8): (rank 53, peak 0%)
- knh2 (conserved fungal cell surface protein, Kre9/Knh1 family, Knh2): (rank 44, peak 5%)
- kpa1 (DinB-like DNA repair polymerase kappa): (rank 138, peak 5%)
- mef1 (mitochondrial translation elongation factor G): (rank 92, peak 3%)
- mid2 (septin ring organizing protein): (rank 28, peak 3%)
- mug109 (Rab GTPase binding protein upregulated in meiosis II): (rank 230, peak 0%)
- ndi1 (NADH dehydrogenase): (rank 392, peak 0%)
- osh3 (sterol transfer protein Osh3): (rank 95, peak 5%)
- otg1 (alpha-1,3-galactosyltransferase Otg1): (rank 418, peak 5%)
- pan5 (2-dehydropantoate 2-reductase): (rank 275, peak 3%)
- pfh1 (DNA repair and recombination protein): (rank 88, peak 0%)
- pkd2 (plasma membrane TRP-like calcium ion channel Pkd2): (rank 169, peak 8%)
- pmk1 (MAP kinase Pmk1): (rank 97, peak 1%)
- pob1 (Boi family protein): (rank 229, peak 1%)
- ppc89 (protein Ppc89): (rank 141, peak 1%)
- rdi1 (Rho GDP dissociation inhibitor Rdi1): (rank 444, peak 4%)
- rer1 (Rer1 family protein): (rank 279, peak 9%)
- rgf3 (RhoGEF for Rho1, Rgf3): (rank 55, peak 2%)
- rid1 (GTPase-binding protein Rid1): (rank 32, peak 1%)
- sec11 (signal peptidase subunit Sec11): (rank 263, peak 3%)
- SPOM_SPAC1071.09C (putative DNAJC9 family protein): (rank 86, peak 4%)
- SPOM_SPAC11E3.10 (ER or Golgi multispanning membrane VanZ-like family protein): (rank 426, peak 6%)
- SPOM_SPAC343.20 (uncharacterized protein): (rank 167, peak 6%)
- SPOM_SPAC6F6.13C (uncharacterized protein): (rank 408, peak 5%)
- SPOM_SPBC2A9.13 (uncharacterized protein): (rank 132, peak 0%)
- SPOM_SPBC36.11 (uncharacterized protein): (rank 311, peak 0%)
- SPOM_SPBC651.04 (uncharacterized protein): (rank 43, peak 0%)
- SPOM_SPBPJ4664.02 (glycoprotein): (rank 122, peak 7%)
- SPOM_SPCC18.02 (transporter): (rank 67, peak 5%)
- SPOM_SPCC4F11.03C (uncharacterized protein): (rank 417, peak 1%)
- SPOM_SPCC553.12C (transmembrane transporter): (rank 179, peak 3%)
- SPOM_SPCC63.13 (DNAJ (Hsp40) chaperone family protein): (rank 213, peak 2%)
- SPOM_SPCC736.13 (dehydrogenase): (rank 385, peak 4%)
- SPOM_SPCC794.15 (uncharacterized protein): (rank 362, peak 8%)
- SPOM_SPCC965.14C (cytosine deaminase): (rank 359, peak 0%)
- ssb1 (DNA replication factor A subunit Ssb1): (rank 56, peak 0%)
- svp26 (protein SVP26): (rank 102, peak 6%)
- ted1 (phosphoprotein phosphatase): (rank 128, peak 5%)
- trx1 (thioredoxin Trx1): (rank 249, peak 2%)
- ulp1 (SUMO deconjugating enzyme Ulp1): (rank 75, peak 1%)
- yox1 (MBF complex corepressor Yox1): (rank 82, peak 1%)

Parent terms: is a Cell-cycle periodic genes (top 500 by Cyclebase rank)
